CHRFAM7A
Organism: Homo sapiens
Identifier: Q494W8
Protein name: CHRNA7-FAM7A fusion protein

Regulation collected from pathway and interaction resources:
- Signalling regulators without a cited paper, each activates CHRFAM7A: IL1B [Wang]

Intercellular roles and location: ion channel, transmembrane, transporter